Glycerophospholipid metabolism in Burkholderia mallei (strain NCTC 10247)

Class: Membrane lipid metabolism

Member: Glycerol-3-phosphate dehydrogenase [NAD(P)+], gene gpsA (BMA10247_2842), UniProt A3MQ27, EC 1.1.1.94
  dihydroxyacetone phosphate + NADH + H(+) => sn-glycerol 3-phosphate + NAD(+) [RHEA:11092]
  dihydroxyacetone phosphate + NADPH + H(+) => sn-glycerol 3-phosphate + NADP(+) [RHEA:11096]
  Location: Cytoplasm
  Function: Catalyzes the reduction of the glycolytic intermediate dihydroxyacetone phosphate (DHAP) to sn-glycerol 3-phosphate (G3P), the key precursor for phospholipid synthesis.
  Evidence for the pathway: by sequence model
